# GLIPR1
Organism: Homo sapiens
Identifier: P48060
Protein name: Glioma pathogenesis-related protein 1

Regulation collected from pathway and interaction resources:
- AR (Androgen receptor) regulates transcription of GLIPR1 [HTRIdb; PMID 20610535]
- FOXP3 (Forkhead box protein P3) regulates transcription of GLIPR1 [HTRIdb; PMID 20554955]
- SRF (Serum response factor) induces transcription of GLIPR1 [ExTRI, NTNU.Curated; PMID 21777672]

Intercellular roles and location: cell surface, ecm, extracellular, intracellular, plasma membrane transmembrane, transmembrane, transmembrane predicted